Reaction: L-glutathione [side 1] = L-glutathione [side 2]
Mass and charge balanced. Transport between compartments.

The same reaction in each source database:
- ModelSEED: L-glutathione [inside] = L-glutathione [outside]

Names: TrnRxn_cpd30635

Source identifiers: ModelSEED rxn39215
MetaNetX MNXR182818
